Relations of Homo sapiens EEF1A1P6 in Comparative Toxicogenomics Database, through Pathway Commons

EEF1A1P6 is affected by aristolochic acid A [PMID 33212167].